A biochemical reaction

[Equation]
Formononetin + UDP-glucose <=> Ononin + UDP

[Compounds]
- UDP (C00015, C9H14N2O12P2)
- UDP-glucose (C00029, C15H24N2O17P2)
- Formononetin (C00858, C16H12O4)
- Ononin (C10509, C22H22O9)

[Substrate-product pairs]
- UDP / UDP-glucose (RC00005)
- Formononetin / Ononin (RC00171)

[Pathways]
- Isoflavonoid biosynthesis (map00943)

Name of this reaction: UDP-glucose:isoflavone 7-O-beta-D-glucosyltransferase
KEGG reaction R07729

[Enzymes]
- isoflavone 7-O-glucosyltransferase (EC 2.4.1.170)

[Orthologs]
- isoflavone 7-O-glucosyltransferase (IF7GT, K13263)

[Cross-references]
- RHEA: 17500
